Fabp1 mouse PMID:26251469
GO-CAM causal activity model. Organism: Mus musculus.

Steps, upstream to downstream:
1. activity of Fabp1 [PMID 26251469]
   is causally upstream of or within step 2 (response to food) [PMID 26251469]
2. response to food
   high fat diet
3. activity of Fabp1 [PMID 26251469]
   is causally upstream of or within liver development [PMID 26251469]

Gene products: Fabp1